Left side:
- a 1,2-diacyl-sn-glycero-3-phospho-(1D-myo-inositol-3,5-bisphosphate) [1-phosphatidyl-1D-myo-inositol 3,5-bisphosphate(5−)]: CHEBI:57923; formula C11H14O19P3R2, charge -5; SMILES *C(=O)OC[C@H](COP(=O)([O-])O[C@@H]1[C@H](O)[C@H](OP(=O)([O-])[O-])[C@@H](O)[C@H](OP(=O)([O-])[O-])[C@H]1O)OC(*)=O
- H2O [water]: CHEBI:15377; formula H2O, charge 0; SMILES O
Right side:
- a 1,2-diacyl-sn-glycero-3-phospho-(1D-myo-inositol-3-phosphate) [1-phosphatidyl-1D-myo-inositol 3-phosphate(3−)]: CHEBI:58088; formula C11H15O16P2R2, charge -3; SMILES *C(=O)OC[C@H](COP(=O)([O-])O[C@@H]1[C@H](O)[C@H](OP(=O)([O-])[O-])[C@@H](O)[C@H](O)[C@H]1O)OC(*)=O
- phosphate [hydrogenphosphate]: CHEBI:43474; formula HO4P, charge -2; SMILES O=P([O-])([O-])O
Reaction SMILES (left to right): *C(=O)OC[C@]([H])(COP(=O)([O-])O[C@@H]1[C@H](O)[C@H](OP(=O)([O-])[O-])[C@@H](O)[C@H](OP(=O)([O-])[O-])[C@H]1O)OC(*)=O.[H]O[H]>>*C(=O)OC[C@]([H])(COP(=O)([O-])O[C@@H]1[C@H](O)[C@H](OP(=O)([O-])[O-])[C@@H](O)[C@H](O)[C@H]1O)OC(*)=O.O=P([O-])([O-])O
Status: approved, chemically balanced.

Enzymes curated in Swiss-Prot (16 proteins, 7 organisms):
- Arabidopsis thaliana (Mouse-ear cress): SAC4, Phosphoinositide phosphatase SAC4 (Q7XZU1); SAC3, Phosphoinositide phosphatase SAC3 (Q7XZU2); SAC1, Phosphatidylinositol-3-phosphatase SAC1 (Q7XZU3; experimental; PMID:15805481); SAC5, Phosphoinositide phosphatase SAC5 (Q8RW97); SAC2, Phosphoinositide phosphatase SAC2 (Q94A27)
- Homo sapiens (Human): FIG4, Polyphosphoinositide phosphatase (Q92562; physiological direction left-to-right; experimental; PMID:17556371, PMID:33098764); INPP5E, Phosphatidylinositol polyphosphate 5-phosphatase type IV (Q9NRR6; physiological direction left-to-right; by similarity); PTPRQ, Phosphatidylinositol phosphatase PTPRQ (Q9UMZ3; physiological direction left-to-right; curator inference; PMID:23897475)
- Mus musculus (Mouse): Ptprq, Phosphatidylinositol phosphatase PTPRQ (P0C5E4; physiological direction left-to-right; by similarity); Fig4, Polyphosphoinositide phosphatase (Q91WF7; physiological direction left-to-right; by similarity); Inpp5e, Phosphatidylinositol polyphosphate 5-phosphatase type IV (Q9JII1; physiological direction left-to-right; experimental; PMID:10806194)
- Rattus norvegicus (Rat): Ptprq, Phosphatidylinositol phosphatase PTPRQ (O88488; physiological direction left-to-right; experimental; PMID:12802008); Inpp5e, Phosphatidylinositol polyphosphate 5-phosphatase type IV (Q9WVR1; physiological direction left-to-right; by similarity)
- Saccharomyces cerevisiae (strain ATCC 204508 / S288c) (Baker's yeast): FIG4, Polyphosphoinositide phosphatase (P42837; experimental; PMID:14528018)
- Pan troglodytes (Chimpanzee): INPP5E, Phosphatidylinositol polyphosphate 5-phosphatase type IV (A0FI79; physiological direction left-to-right; by similarity)
- Schizosaccharomyces pombe (strain 972 / ATCC 24843) (Fission yeast): SPAC1093.03, Polyphosphoinositide phosphatase (Q7Z9H9)

Literature: PMID:10224048, PMID:15805481, PMID:14528018

These participants make up RHEA:32955: a 1,2-diacyl-sn-glycero-3-phospho-(1D-myo-inositol-3,5-bisphosphate) + H2O = a 1,2-diacyl-sn-glycero-3-phospho-(1D-myo-inositol-3-phosphate) + phosphate
Gene Ontology function: GO:0043813 phosphatidylinositol-3,5-bisphosphate 5-phosphatase activity
Cross-references: Reactome R-HSA-1675836.2; Reactome R-HSA-1676005.2; Reactome R-HSA-1676020.2; Reactome R-HSA-1676174.2; MetaCyc RXN-10938; KEGG R12124
